Oas1c (MGI:MGI:2149633)
GO-CAM causal activity model. Organism: Mus musculus.

Annotated activities:
- Oas1c has double-stranded RNA binding [PMID 11418248]
- Oas1c has not 2'-5'-oligoadenylate synthetase activity [PMID 11418248]